Organism: Homo sapiens
Source: miRTarBase
Content: experimentally tested microRNA to target interactions; genes are those of the organism named

Weak evidence from HITS-CLIP, PMID 19536157 (14):
- NDUFAF3 (NADH:ubiquinone oxidoreductase complex assembly factor 3)
- HAUS5 (HAUS augmin like complex subunit 5)
- BRMS1 (BRMS1 transcriptional repressor and anoikis regulator)
- KANSL3 (KAT8 regulatory NSL complex subunit 3)
- RIMKLA (ribosomal modification protein rimK like family member A)
- TFAP2B (transcription factor AP-2 beta)
- BKGD (beta-keto-L-gulonate decarboxylase)
- ADCYAP1 (adenylate cyclase activating polypeptide 1)
- CABP4 (calcium binding protein 4)
- ERO1A (endoplasmic reticulum oxidoreductase 1 alpha)
- INSIG1 (insulin induced gene 1)
- MRPS16 (mitochondrial ribosomal protein S16)
- RAD18 (RAD18 E3 ubiquitin protein ligase)
- VKORC1L1 (vitamin K epoxide reductase complex subunit 1L1)

Weak evidence from HITS-CLIP, PMID 23313552 (23):
JARID2 LGSN HAS2 DTWD2 ALG14 TVP23C ZNF749 TMEM70 PGM2L1 KCNK6 FNBP1 RNF24 ZSCAN22 ZNF70 DNAJC10 SAMD8 ENPP1 FBXL3 LRTOMT ZSWIM7 LPP IHO1 CARD8

Weak evidence from HITS-CLIP, PMID 23824327 (32):
- AVPR1A (arginine vasopressin receptor 1A)
- POLR3F (RNA polymerase III subunit F)
- PIWIL1 (piwi like RNA-mediated gene silencing 1)
- NUDT3 (nudix hydrolase 3)
- RPL27A (ribosomal protein L27a)
- ZC2HC1C (zinc finger C2HC-type containing 1C)
- CYP1A2 (cytochrome P450 family 1 subfamily A member 2)
- LRRTM2 (leucine rich repeat transmembrane neuronal 2)
- ERCC6L (ERCC excision repair 6 like DNA helicase)
- ZDHHC24 (zDHHC palmitoyltransferase 24)
- FZD2 (frizzled class receptor 2)
- NPHP3 (nephrocystin 3)
- AGTRAP (angiotensin II receptor associated protein)
- FBXO31 (F-box protein 31)
- ZNF556 (zinc finger protein 556)
- MACF1 (microtubule actin crosslinking factor 1)
- KCNJ11 (potassium inwardly rectifying channel subfamily J member 11)
- ZNF234 (zinc finger protein 234)
- UFM1 (ubiquitin fold modifier 1)
- TRAPPC2 (trafficking protein particle complex subunit 2)
- MYLK3 (myosin light chain kinase 3)
- ZBTB8B (zinc finger and BTB domain containing 8B)
- PRR13 (proline rich 13)
- UROS (uroporphyrinogen III synthase)
- YIPF4 (Yip1 domain family member 4)
- CLIC5 (CLIC family member 5)
- F2RL3 (F2R like thrombin or trypsin receptor 3)
- ZNF486 (zinc finger protein 486)
- UNC5B (unc-5 netrin receptor B)
- TOMM40 (translocase of outer mitochondrial membrane 40)
- MYPN (myopalladin)
- PTAFR (platelet activating factor receptor)

Weak evidence from HITS-CLIP, PMID 27418678 (1):
- MPI (mannose phosphate isomerase)

Weak evidence from HITS-CLIP, PMID 28735896 (1):
SLX4

Weak evidence from PAR-CLIP, PMID 20371350 (12):
- AASDHPPT (aminoadipate-semialdehyde dehydrogenase-phosphopantetheinyl transferase)
- CCDC71L (coiled-coil domain containing 71 like)
- CCNT1 (cyclin T1)
- CKAP2L (cytoskeleton associated protein 2L)
- EFEMP2 (EGF-like fibulin extracellular matrix protein 2)
- ITGB1 (integrin subunit beta 1)
- MTMR3 (myotubularin related protein 3)
- P2RX3 (purinergic receptor P2X 3)
- PRRC2C (proline rich coiled-coil 2C)
- QSER1 (glutamine and serine rich 1)
- REPS1 (RALBP1 associated Eps domain containing 1)
- STAT2 (signal transducer and activator of transcription 2)

Weak evidence from PAR-CLIP, PMID 21572407 (2):
PABPC1 TMEM101

Weak evidence from PAR-CLIP, PMID 22012620 (8):
UGDH, SLC8A3, HNRNPA1, ERI1, BCL2L2, ANKRD49, BAK1, SLC1A7

Weak evidence from PAR-CLIP, PMID 23446348 (15):
- SBNO1 (strawberry notch homolog 1)
- GTF3C6 (general transcription factor IIIC subunit 6)
- PRNP (prion protein (Kanno blood group))
- SLC39A10 (solute carrier family 39 member 10)
- ZNF345 (zinc finger protein 345)
- LTAP1 (lipid transport auxiliary protein 1)
- CREBZF (CREB/ATF bZIP transcription factor)
- SAR1A (secretion associated Ras related GTPase 1A)
- ARK2N (arkadia (RNF111) N-terminal like PKA signaling regulator 2N)
- RRAGD (Ras related GTP binding D)
- DNAH17 (dynein axonemal heavy chain 17)
- NUP50 (nucleoporin 50)
- YOD1 (YOD1 deubiquitinase)
- PARP1 (poly(ADP-ribose) polymerase 1)
- MRM3 (mitochondrial rRNA methyltransferase 3)

Weak evidence from PAR-CLIP, PMID 23592263 (7):
MUC17 HES7 CCNF TSEN54 ZDHHC6 LDOC1 SDC4

Weak evidence from PAR-CLIP, PMID 26701625 (9):
ABL1 ARHGDIA CTSA GRB2 KLHDC10 PDXK RCOR1 SEPTIN4 TOR2A

Weak evidence from PAR-CLIP, PMID 27292025 (14):
DSC3 ZNF324B IMP4 GINM1 PLEKHG2 RRP15 SMIM17 PRIM1 PDE7A ZNF878 NANOG IFITM3 PROSER3 C21orf58

microRNA: hsa-miR-8073
